Possible Homo sapiens genes, matched automatically to the figure's text: TFEB, FOXO3, MTOR

Caption: Signaling pathways involved in oxidative stress-induced autophagy in bone remodeling. In osteoblasts, ROS induced an excessive increase in Beclin-1 levels by activation of the JNK/c-jun pathway, which triggered excessive autophagy, exacerbated osteoblasts apoptosis, and reduced bone formation. On the other hand, oxidative stress activates protective autophagy through ROS/SIRT1/FOXO3, ROS/AMPK/FOXO3, ROS/AMPK/mTOR and ROS/PI3K/Akt/mTOR pathways to remove excessive ROS within a certain range, promoting the survival of osteoblasts and increasing bone formation. Likewise in osteoblasts, oxidative stress-induced protective autophagy is also present in osteocytes, which is achieved by ROS/MAPK/ERK/mTOR pathway. In osteoclasts, Oxidative stress-induced autophagy promotes osteoclastogenesis and bone resorption through the ROS/ER and ROS/TFEB pathways.
Paper: Autophagy in Bone Remodeling: A Regulator of Oxidative Stress. Chenyu Zhu, et al. Front Endocrinol (Lausanne). 2022;13:898634. PMC9279723, F1
Pathway figure: Autophagy in Bone Remodeling: A Regulator of Oxidative Stress
